MNXR160129: O-antigen group O:9 46 polymerase yielding a long O antigen chain length (25 repeat units)

Reaction: [Undecaprenyl-diphosphate-galactose-(alpha 1->3)-rhamnose-(alpha 1->4)-mannose-(alpha1->3)-tyvelose] 25 (MNXM1092417) + 24 undecaprenyl diphosphate (MNXM1364680) = 25 Undecaprenyl-diphosphate-galactose-(alpha 1->3)-rhamnose-(alpha 1->4)-mannose-(alpha1->3)-tyvelose (MNXM1094353)
Not balanced or not checked.
Compounds:
- [Undecaprenyl-diphosphate-galactose-(alpha 1->3)-rhamnose-(alpha 1->4)-mannose-(alpha1->3)-tyvelose] 25 (MNXM1092417; biggM:OA9_46__L)
- undecaprenyl diphosphate (MNXM1364680; chebi:53042), C55H92O7P2, charge 0, SMILES CC(C)=CCCC(C)=CCCC(C)=CCCC(C)=CCCC(C)=CCCC(C)=CCCC(C)=CCCC(C)=CCCC(C)=CCCC(C)=CCCC(C)=CCOP(=O)(O)OP(=O)(O)O
- Undecaprenyl-diphosphate-galactose-(alpha 1->3)-rhamnose-(alpha 1->4)-mannose-(alpha1->3)-tyvelose (MNXM1094353; biggM:udcdpgal_a1_3_rmn_a1_4_man_a1_3_tyv)

The same reaction in each source database:
- BiGG OA9_46PL (O-antigen group O:9 46 polymerase yielding a long O antigen chain length (25 repeat units)): 24 Undecaprenyl diphosphate + [Undecaprenyl-diphosphate-galactose-(alpha 1->3)-rhamnose-(alpha 1->4)-mannose-(alpha1->3)-tyvelose] 25 = 25 Undecaprenyl-diphosphate-galactose-(alpha 1->3)-rhamnose-(alpha 1->4)-mannose-(alpha1->3)-tyvelose
